An enzyme

## Reaction
- a [DsbA protein] with reduced L-cysteine residues + a quinone = a [DsbA protein] carrying a disulfide bond + a quinol (overall reaction)
- (1a) a [DsbA protein] with reduced L-cysteine residues + a [DsbB protein] carrying a disulfide bond = a [DsbA protein] carrying a disulfide bond + a [DsbB protein] with reduced L-cysteine residues
- (1b) a [DsbB protein] with reduced L-cysteine residues + a quinone = a [DsbB protein] carrying a disulfide bond + a quinol

## Substrates
- [DsbA protein] with reduced L-cysteine residues; quinone; [DsbB protein] carrying a disulfide bond; [DsbB protein] with reduced L-cysteine residues

## Products
- [DsbA protein] carrying a disulfide bond; quinol; [DsbB protein] with reduced L-cysteine residues; [DsbB protein] carrying a disulfide bond

This enzyme is protein dithiol:quinone oxidoreductase DsbB.
EC 1.8.5.9
Class: Oxidoreductases > Acting on a sulfur group of donors > With a quinone or similar compound as acceptor
Systematic name: protein dithiol:quinone oxidoreductase (disulfide-forming)
Also called: dsbB (gene name)

## Comment
- DsbB is a protein found in Gram-negative bacteria that functions within a pathway for protein disulfide bond formation. The enzyme catalyses the oxidation of the DsbA protein by generating disulfide bonds de novo via the reduction of membrane quinones. cf. EC 1.8.4.15, protein dithiol oxidoreductase (disulfide-forming).

## Orthologs
- protein dithiol:quinone oxidoreductase (dsbB, K03611): E. coli dsbB

## History
- EC 1.8.5.9 created 2019

## References
- Guilhot C et al. Evidence that the pathway of disulfide bond formation in Escherichia coli involves interactions between the cysteines of DsbB and DsbA. Proc Natl Acad Sci U S A 92:9895-9 (1995) PMID:7568240
- Kishigami S et al. DsbA-DsbB interaction through their active site cysteines. Evidence from an odd cysteine mutant of DsbA. J Biol Chem 270:17072-4 (1995) PMID:7615498
- Kishigami S and Ito K. Roles of cysteine residues of DsbB in its activity to reoxidize DsbA, the protein disulphide bond catalyst of Escherichia coli. Genes Cells 1:201-8 (1996) PMID:9140064
- Collet JF and Bardwell JC. Oxidative protein folding in bacteria. Mol Microbiol 44:1-8 (2002) PMID:11967064
- Dutton RJ et al. Bacterial species exhibit diversity in their mechanisms and capacity for protein  disulfide bond formation. Proc Natl Acad Sci U S A 105:11933-8 (2008) PMID:18695247
- Inaba K. Disulfide bond formation system in Escherichia coli. J Biochem 146:591-7 (2009) PMID:19567379
